Organism: Homo sapiens
Source: CORUM
Cell line: HEK293 cells
Purification: coimmunoprecipitation; western blot
Reference: PMID 24281389

Subunits (2):
- HSPG2 (heparan sulfate proteoglycan 2): Basement membrane-specific heparan sulfate proteoglycan core protein
- COLQ (collagen like tail subunit of asymmetric acetylcholinesterase): Acetylcholinesterase collagenic tail peptide

Complex: COLQ-HSPG2 complex
The interaction of ColQ to perlecan and MuSK is crucial for anchoring AChE to the neuromuscular junction.
Synonyms: COLQ-Perlecan complex
Functions: basement membrane; neuromuscular junction
